# Purine
KEGG compound C15587
Also called: Purine base

Properties
Formula: C5H4N4
Exact mass: 120.0436
Mol weight: 120.11

Reactions
N-D-Ribosylpurine + H2O <=> Purine + D-Ribose (R02341, EC 3.2.2.1)
N-D-Ribosylpurine + Orthophosphate <=> Purine + alpha-D-Ribose 1-phosphate (R08368, EC 2.4.2.1)
Purine deoxyribonucleoside + Orthophosphate <=> Purine + 2-Deoxy-D-ribose 1-phosphate (R10244, EC 2.4.2.1)

Comment
Generic compound in reaction hierarchy

Cross-references
PubChem: 17396579
ChEBI: 17258 26386 35584
PDB-CCD: WUT[PDBj]
NIKKAJI: J5.332E
